4-amino-4-deoxy-alpha-L-arabinopyranosyl ditrans,octacis-undecaprenyl phosphate:lipid IVB 4-amino-4-deoxy-L-arabinopyranosyltransferase
KEGG reaction R12207

Equation:
Undecaprenyl phosphate alpha-L-Ara4N + Lipid IVB <=> Lipid IIB + di-trans,poly-cis-Undecaprenyl phosphate

Compounds:
Undecaprenyl phosphate alpha-L-Ara4N (C16157, C60H100NO7P)
di-trans,poly-cis-Undecaprenyl phosphate (C17556, C55H91O4P)
Lipid IVB (C21982, C84H160N2O24P2)
Lipid IIB (C22002, C89H169N3O27P2)

Substrate-product pairs:
Undecaprenyl phosphate alpha-L-Ara4N / di-trans,poly-cis-Undecaprenyl phosphate (RC00005)
Lipid IVB / Lipid IIB (RC00005)

Pathways:
Lipopolysaccharide biosynthesis (map00540)

Enzymes:
lipid IVA 4-amino-4-deoxy-L-arabinosyltransferase (EC 2.4.2.43)

Orthologs:
4-amino-4-deoxy-L-arabinose transferase (arnT, pmrK, K07264): E. coli arnT
